Bezafibrate
Oryctolagus cuniculus, Comparative Toxicogenomics Database, MeSH D001629

Bezafibrate results in decreased activity of protein:
- CYP7A1, PCYT1A (PMID 9653895)

Interactions in context:
- Bezafibrate inhibits the reaction [Cholesterol results in increased activity of CETP protein] (PMID 10406588)
- [Cholesterol co-treated with Probucol co-treated with Bezafibrate] results in increased activity of CETP protein (PMID 10406588)
